Pathway figure: Past Visits Present: TCF/LEFs Partner with ATFs for Beta-Catenin–Independent Activity
Paper: Past Visits Present: TCF/LEFs Partner with ATFs for β-Catenin–Independent Activity. Stephanie Sprowl, et al. PLoS Genet. 2013 Aug;9(8):e1003745. PMC3744446, F1
Possible Homo sapiens genes, matched automatically to the figure's text: TCF4, ATF2, CTNNB1, LEF1

Caption: A. The general domain structure of TCF/LEF proteins includes a highly variable Context Regulatory Domain (CRD) and the well-conserved N-terminal β-catenin–binding (β-cat) and High Mobility Group (“HMG”) DNA-binding domains. N-terminal truncated forms of TCF/LEFs (left) are naturally occurring and commonly referred to as dominant negatives (e.g., dnTCF1, dnLEF1, etc.) because they block gene regulation by displacing full-length proteins from target genes (right). In the Grumolato study, dnTCF1 and dnLEF1 functioned perfectly well to activate a Wnt reporter gene. B. A simplified representation of ATF2 recruitment by TCF1 to activate transcription in a β-catenin–independent manner (referred to as a β-catenin–independent Wnt signaling pathway in Grumolato et al. ). In some contexts, displacement of weaker TCF activators such as TCF4 might also contribute to activation. C. β-catenin–dependent Wnt signaling requires the recruitment of β-catenin by TCF/LEFs to a Wnt Response Element (WRE) for transcriptional activation of target genes. D. A distal enhancer for the T-Cell Receptor alpha chain gene, identified as one of the very first targets for TCF/LEF binding (see references in text), contains closely juxtaposed binding sites for ATF/CREB proteins (consensus binding sequence shown below), LEF/TCFs, and ETS proteins. E. ChIP-seq studies of TCF and β-catenin genome-wide occupancy identify significant colocalization of binding motifs for AP1 and ETS transcription factors (see text for references). Consensus sequences for AP1 and ATF/CREB sites differ by a single nucleotide (see panel D for comparison), and ATF proteins are known to bind AP1 sites. Colocalized motifs suggest there is potential for interaction and cooperative crosstalk between β-catenin–bound TCF/LEFs, and ATF/CREB and ETS proteins.
